Organism: Homo sapiens
Source: PhosphoSitePlus regulatory sites

Modified sites with a known effect (1):
- K174 ubiquitylation: TDLYRDRkLLGAEER | domain Septin | function: protein degradation; ubiquitination | PMID 31924572

Protein: SEPTIN4 (septin 4)
Protein type: Apoptosis; Cell development/differentiation; Cytoskeletal; Hydrolase
UniProt: O43236
